NOL3 (Homo sapiens): relations recorded in Comparative Toxicogenomics Database
Gene-to-gene relations here were derived automatically, often by joining two papers through a shared chemical. They need not mean that one gene acts on the other.

NOL3 has its expression controlled by ALDH2 [PMID 19429258]; NOG [PMID 27188386].
NOL3 is affected by 17beta-estradiol [PMID 21826169, 23373633]; 4,4'-sulfonyldiphenol [PMID 34186270]; Aroclor 1254 [PMID 16934159]; Copper [PMID 20971185]; Glyphosate [PMID 31874349]; N(alpha)-methyl-L-tryptophan [PMID 31054353]; Selenium [PMID 19244175]; Tungsten carbide [PMID 18078969]; Vitamin E [PMID 19244175]; Zinc deficiency [PMID 18356318]; acrylamide [PMID 28959563, 32763439]; all-trans-retinoic acid [PMID 23724009]; amphotericin B [PMID 28534445]; antimycin A [PMID 33512557]; aristolochic acid A [PMID 33212167]; beauvericin [PMID 29203277]; benzo[a]pyrene [PMID 27901495]; bisphenol A [PMID 21826169, 28505145, 31601247, 34186270]; bisphenol F [PMID 34186270]; butanal [PMID 26079696]; caffeine [PMID 35688186]; cisplatin [PMID 27392435]; cobalt atom [PMID 18078969]; copper(II) sulfate [PMID 19549813]; coumarin [PMID 35688186].
NOL3 is affected by cyclosporin A [PMID 20106945, 25562108]; cypermethrin [PMID 27704156]; dioxygen [PMID 17914565]; dorsomorphin [PMID 27188386]; doxorubicin [PMID 19139834, 29803840]; ethanol; ethyl methanesulfonate [PMID 23649840]; ivermectin [PMID 32959892]; lead(0) [PMID 28903495]; mercury dibromide [PMID 27188386]; methyl methanesulfonate [PMID 23649840]; methylarsonous acid [PMID 24625837]; methylmercury chloride [PMID 28001369]; nickel atom [PMID 24768652]; p-chloromercuribenzoic acid [PMID 26272509, 27188386]; paracetamol [PMID 21420995]; paraquat [PMID 18836921]; perfluorooctanoic acid [PMID 36326898]; picoxystrobin [PMID 33512557]; rotenone [PMID 33512557]; sunitinib [PMID 31533062]; thimerosal [PMID 27188386]; valproic acid [PMID 23179753, 29154799]; vorinostat [PMID 27188386].